# MADS-BOX_TRANSCRIPTION_FACTOR_FAMILY

Organism: Arabidopsis thaliana
Source: PlantGSEA

MADS-box Transcription Factor Family

Genes (106):
AT5G26630 AGL79 AGL66 AT1G29960 AGL91 AT1G48150 AGL76 AGL31 AGL18 AGL85 PHE1 AG AP3 AGL77 AGL65 AGL82 AGL20 SEP2 AGL50 AGL59 AP1 AGL98 AGL90 AGL89 AGL33
AT5G49420 AGL17 AGL23 AGL51 AGL95 AGL39 AGL103 AGL101 MAF1 SEP3 MAF4 CAL AT5G37420 AGL36 AGL38 AGL21 AGL102 AGL72 MAF5 SVP AGL13 SEP4 AGL57 AGL75 AGL43
AGL71 AT4G36590 AGL83 AGL104 FLC AGL87 SHP1 AT1G72350 AGL62 AGL15 AGL14 AGL67 AGL12 AT1G17310 AGL86 AGL54 AGL92 AGL42 SEP1 AGL80 AGL52 AGL46 SHP2 AGL6 AGL61
AGL81 AGL53 AT3G05860 GOA AGL19 AGL55 STK AGL49 AGL30 AGL99 AT5G38620 AGL29 PI AGL24 AGL96 TT16 AGL8 AGL97 AGL78 AT5G55690 AGL94 AGL28 AGL34 AGL48 AGL41
AGL56 MAF3 AGL58 AGL93 AGL44 AGL16

Collection: other
